RGS3 (regulator of G protein signaling 3)
Homo sapiens, PhosphoSitePlus regulatory sites

Protein type: GAP; GAP, RGS
UniProt: P49796

Modified sites with a known effect (1):
- S943 phosphorylation: SLRRRTHsEGSLLQE | function: molecular association, regulation | process: transcription, altered | protein binding: 14-3-3 zeta (induced); G-alpha(q) (disrupted) | PMID 11985497
